# ELOVL;Unknown_function
Organism: Homo sapiens
Source: Almen2009, classes

Members (6):
- ELOVL1, ELOVL2, ELOVL3, ELOVL4, ELOVL6, ELOVL7